9,10-Dimethyl-1,2-benzanthracene (part 1 of 3)
Rattus norvegicus, Comparative Toxicogenomics Database, MeSH D015127

9,10-Dimethyl-1,2-benzanthracene results in increased expression of mRNA:
- Abca8a, Actg2, Actr3b, Adgrl4, Adm, Alas2, Ankh, Aqp3, C3, Ca2, Ccl5, Ccn2, Ccn3, Cd3d, Cd3g, Cd5, Cd6, Cd93, Cdkn2b, Ctsw, Ecrg4, Egr1, Fhl2, Gas5, Gbp5, Gimap5, Gng12, Gp2, Gpr68, Il33, Itgb6, Kng2, Lck, Limd1, Ltc4s, Lypd1, Mgarp, Misp3, Mmp12, Mmp13, Mmp7, Ncmap, Nell1, Nkg7, Nptx1, Ntf3, Pcp4, Pitx1, Plp1, Pnisr, Polm, Ppp2r2b, Ptpn22, Ptprcap, Slc16a3, Slc7a3, Spink5, Spp1, Stat4, Taf9b, Trpc6, Ubd, Vegfa, Vwf, Zap70, Zbp1 (PMID 19480007)
- Actn4, Anxa1, Atp5if1, Basp1, Cask, Cdk4, Cnn3, Dbi, Eef1a1, Eno1, Ezr, Furin, Ggt1, Gss, Krt5, Lsr, Mdh2, Mgp, Mif, Nsmf, Pdgfa, Pebp1, Phb1, Plk2, Ptbp1, Ran, Rbp1, Rpl6, Slc12a2, Stat5a, Stmn1, Tle4, Tpm3, Tubb2b, Ywhaz (PMID 12376462)
- Ccnd1, Cldn3, Ctsd, Dnmt1, Gstp1, Rps6, Scd (PMID 12097258)
- Akt1, Becn1, Cyp2e1, Kitlg, Sod1, Sod2 (PMID 24576726)
- Atm, Brca1, Rad51, Xrcc6 (PMID 23969067)
- Foxa2, Myb, Sp1, Sp3 (PMID 36863560)
- Bax, Gja4, Tp53 (PMID 24269759)
- Keap1, Rela, Tnf (PMID 24995432)
- Akr1c14, Cyp1b1 (PMID 18205319)
- Bcl2, Prkca (PMID 21088903)
- Ccl3, Nfkbia (PMID 31926054)
- Csf2, Il17a (PMID 33063951)
- Mapk3, Mapk8 (PMID 33759307)
- Ahr (PMID 22406437)
- Cyp1a1 (PMID 11559018)
- Ephx1 (PMID 19027032)
- Gpx2 (PMID 18056462)
- Nos2 (PMID 20599847)
- Ptgs2 (PMID 21623034)

9,10-Dimethyl-1,2-benzanthracene results in decreased expression of mRNA:
- Actn3, Aqp5, Cbln2, Ccl6, Cd52, Cercam, Cfd, Cidec, Clca1, Col1a2, Col5a3, Csn1s1, Dchs1, Dpt, Ednrb, Exoc3l4, Fbn2, Fus, Gsta3l1, Igf2, Igsf10, Il1rl1, Jchain, Lyve1, Mafb, Megf6, Mme, Mmp14, Mmp7, Mt1a, Mto1, Muc1, Nid1, Nr2f1, Ogn, Papss2, Penk, Prdm6, Rarres2, Rerg, Slc13a3, Slc1a3, Slc38a4, Sparcl1, Sult1a1, Tesc, Thbs2, Tmem132c, Tmprss6, Tppp3 (PMID 19480007)
- Adcy5, Aqp1, Col5a1, mt-Co1, Des, Efemp1, Ephx1, Fn1, Gda, HBA1, Id3, Insig1, Lin7a, Lpl, Padi4, S1pr1, Scarb1, Selenop, Slc25a10, Tkt, Xdh (PMID 12376462)
- Gstp1, Hmox1, Hspd1, Hspe1, Icam1, Klf10, Rps6, Timp1 (PMID 12097258)
- Axin1, Egfr, Esr2, Lgr5, Myod1 (PMID 36863560)
- Bax, Casp3, Casp9, Tp53 (PMID 30101532)
- Gja1, Gja4, Tp53 (PMID 24269759)
- Nfe2l2, Nqo1 (PMID 24995432)
- Cdh13 (PMID 12559965)
- Fhit (PMID 15937960)
- Parp1 (PMID 23969067)

9,10-Dimethyl-1,2-benzanthracene results in increased expression of protein:
- Actn1, Aldoa, Anxa1, Atp5f1a, Atp5f1b, Ddx39b, Ezr, Fasn, Gapdh, H1f4, H2ac18, Hist1h2bq, Hnrnpm, Hsp90ab1, Hspa5, Krt19, Krt8, Myh9, Pcna, Pdia3, Rpsa, Vcp, Wdr1 (PMID 22248470)
- Cyb5a, Il1b, Il6, Keap1, Nos2, Rela, Tnf (PMID 24995432)
- Ccnd1, Pdgfa, Phb1, Rbp1, Stat5a (PMID 12376462)
- Cyp1a2, Foxa2, Mapk1, Mapk8, Sp1 (PMID 36863560)
- Mmp13, Mmp7, Pcp4, Spp1 (PMID 19480007)
- Casp3, H2ax, Parp1 (PMID 23969067)
- Hes1, Jag1, Notch1 (PMID 39214269)
- Ahr, Nfe2l2 (PMID 22406437)
- Arnt, Cyp1a1 (PMID 33759307)
- Gja1, Gja4 (PMID 24269759)
- Mmp9, Ptgs2 (PMID 12208745)
- Bcl2 (PMID 30101532)
- Becn1 (PMID 24576726)
- Ceacam3 (PMID 31476248)
- Ephx1 (PMID 19027032)
- Gpx2 (PMID 18056462)
- Mki67 (PMID 34896434)

9,10-Dimethyl-1,2-benzanthracene results in decreased expression of protein:
- Bax, Casp3, Casp9, Tp53 (PMID 30101532)
- Hmox1, Nfe2l2, Nqo1 (PMID 24995432)
- Cat, Tp53 (PMID 34896434)
- Csn2, Eno1 (PMID 22248470)
- Gja1, Gja4 (PMID 24269759)
- Becn1 (PMID 39214269)
- Ctnnb1 (PMID 36863560)
- Esr1 (PMID 16891317)
- Fhit (PMID 15937960)
- Il10 (PMID 31926054)
- Kit (PMID 24576726)

9,10-Dimethyl-1,2-benzanthracene results in increased activity of protein:
- Cyp1a1, Cyp1a2, Cyp2b1, Cyp2b2 (PMID 16054776)
- Cat, Mpo (PMID 32623939)
- Ahr (PMID 18205319)
- Ar (PMID 10771140)
- Nqo1 (PMID 18678235)

9,10-Dimethyl-1,2-benzanthracene results in decreased activity of protein:
- Gpx1, Gsta1, Sod1 (PMID 30027798)
- Cat, Gsr (PMID 24995432)
- Gpt (PMID 32623939)

9,10-Dimethyl-1,2-benzanthracene results in increased methylation of promoter:
- Angptl4, Coro1a, Tmem37 (PMID 21489049)
- Fhit (PMID 15937960)

9,10-Dimethyl-1,2-benzanthracene binds to protein:
- Ahr (PMID 3024361)

9,10-Dimethyl-1,2-benzanthracene results in increased phosphorylation of protein:
- Akt1 (PMID 24576726)

9,10-Dimethyl-1,2-benzanthracene results in increased methylation of intron:
- Fhit (PMID 15937960)

9,10-Dimethyl-1,2-benzanthracene affects the activity of protein:
- Gpt (PMID 33063951)

9,10-Dimethyl-1,2-benzanthracene results in decreased expression of protein modified form:
- Jun (PMID 22406437)

9,10-Dimethyl-1,2-benzanthracene results in increased mutagenesis of:
- Piga (PMID 22923490)

9,10-Dimethyl-1,2-benzanthracene results in increased mutagenesis of gene:
- Piga (PMID 20202993)

9,10-Dimethyl-1,2-benzanthracene results in increased secretion of protein:
- Prl (PMID 3141044)

Interactions in context:
- [9,10-Dimethyl-1,2-benzanthracene co-treated with Isoflavones] results in increased expression of ACTN1 protein (PMID 22248470)
- [9,10-Dimethyl-1,2-benzanthracene co-treated with Tartrazine] results in increased expression of AFP protein (PMID 34972512)
- 9,10-Dimethyl-1,2-benzanthracene binds to and results in increased activity of AHR protein (PMID 12559965)
- AHR protein promotes the reaction [9,10-Dimethyl-1,2-benzanthracene results in decreased expression of CDH13 mRNA] (PMID 12559965)
- betulin inhibits the reaction [9,10-Dimethyl-1,2-benzanthracene results in increased expression of AHR protein] (PMID 33759307)
- [AKR1C14 protein co-treated with NADP co-treated with quinone] results in increased reduction of and affects the activity of 9,10-Dimethyl-1,2-benzanthracene (PMID 21910479)
- [9,10-Dimethyl-1,2-benzanthracene results in increased methylation of ANGPTL4 promoter] which results in decreased expression of ANGPTL4 mRNA (PMID 21489049, 21489049)
- [9,10-Dimethyl-1,2-benzanthracene co-treated with Isoflavones] results in increased expression of ANXA1 protein (PMID 22248470)
- [9,10-Dimethyl-1,2-benzanthracene co-treated with Isoflavones] results in increased expression of ANXA2 protein (PMID 22248470)
- betulin inhibits the reaction [9,10-Dimethyl-1,2-benzanthracene results in increased expression of ARNT protein] (PMID 33759307)
- 9,10-Dimethyl-1,2-benzanthracene results in increased expression of and results in increased phosphorylation of ATM protein (PMID 23969067)
- [9,10-Dimethyl-1,2-benzanthracene co-treated with Isoflavones] results in increased expression of ATP5F1A protein (PMID 22248470)
- [9,10-Dimethyl-1,2-benzanthracene co-treated with Isoflavones] results in increased expression of ATP5F1B protein (PMID 22248470)
- [Ruthenium binds to Phloretin] inhibits the reaction [9,10-Dimethyl-1,2-benzanthracene results in decreased expression of BAX protein] (PMID 34896434)
- Taurine inhibits the reaction [9,10-Dimethyl-1,2-benzanthracene results in decreased expression of BAX mRNA] (PMID 30101532)
- Taurine inhibits the reaction [9,10-Dimethyl-1,2-benzanthracene results in decreased expression of BAX protein] (PMID 30101532)
- Ghee inhibits the reaction [9,10-Dimethyl-1,2-benzanthracene results in increased expression of BCL2 mRNA] (PMID 21088903)
- [Ruthenium binds to Phloretin] inhibits the reaction [9,10-Dimethyl-1,2-benzanthracene results in increased expression of BCL2 protein] (PMID 34896434)
- Taurine inhibits the reaction [9,10-Dimethyl-1,2-benzanthracene results in increased expression of BCL2 mRNA] (PMID 30101532)
- Taurine inhibits the reaction [9,10-Dimethyl-1,2-benzanthracene results in increased expression of BCL2 protein] (PMID 30101532)
- [1,2-Dihydroxybenzene-3,5-Disulfonic Acid Disodium Salt co-treated with Doxorubicin] inhibits the reaction [9,10-Dimethyl-1,2-benzanthracene results in decreased expression of BECN1 protein] (PMID 39214269)
- 1,2-Dihydroxybenzene-3,5-Disulfonic Acid Disodium Salt inhibits the reaction [9,10-Dimethyl-1,2-benzanthracene results in decreased expression of BECN1 protein] (PMID 39214269)
- Doxorubicin inhibits the reaction [9,10-Dimethyl-1,2-benzanthracene results in decreased expression of BECN1 protein] (PMID 39214269)
- [9,10-Dimethyl-1,2-benzanthracene co-treated with Isoflavones] results in increased expression of CAPZA2 protein (PMID 22248470)
- 1,2-Dihydroxybenzene-3,5-Disulfonic Acid Disodium Salt inhibits the reaction [9,10-Dimethyl-1,2-benzanthracene results in decreased expression of CASP3 protein] (PMID 39214269)
- 1,2-Dihydroxybenzene-3,5-Disulfonic Acid Disodium Salt promotes the reaction [Doxorubicin inhibits the reaction [9,10-Dimethyl-1,2-benzanthracene results in decreased expression of CASP3 protein]] (PMID 39214269)
- Doxorubicin inhibits the reaction [9,10-Dimethyl-1,2-benzanthracene results in decreased expression of CASP3 protein] (PMID 39214269)
- Taurine inhibits the reaction [9,10-Dimethyl-1,2-benzanthracene results in decreased expression of CASP3 mRNA] (PMID 30101532)
- Taurine inhibits the reaction [9,10-Dimethyl-1,2-benzanthracene results in decreased expression of CASP3 protein] (PMID 30101532)
- Taurine inhibits the reaction [9,10-Dimethyl-1,2-benzanthracene results in decreased expression of CASP9 mRNA] (PMID 30101532)
- Taurine inhibits the reaction [9,10-Dimethyl-1,2-benzanthracene results in decreased expression of CASP9 protein] (PMID 30101532)
- [9,10-Dimethyl-1,2-benzanthracene co-treated with Tartrazine] results in decreased activity of CAT protein (PMID 34972512)
- allyl isothiocyanate inhibits the reaction [9,10-Dimethyl-1,2-benzanthracene results in decreased activity of CAT protein] (PMID 25744308)
- betulin inhibits the reaction [9,10-Dimethyl-1,2-benzanthracene results in decreased activity of CAT protein] (PMID 33759307)
- brucine inhibits the reaction [9,10-Dimethyl-1,2-benzanthracene results in decreased activity of CAT protein] (PMID 30027798)
- [Ruthenium binds to Phloretin] inhibits the reaction [9,10-Dimethyl-1,2-benzanthracene results in decreased expression of CAT protein] (PMID 34896434)
- tangeretin inhibits the reaction [9,10-Dimethyl-1,2-benzanthracene results in decreased activity of CAT protein] (PMID 24995432)
- Vitamin K inhibits the reaction [9,10-Dimethyl-1,2-benzanthracene results in decreased activity of CAT protein] (PMID 33063951)
- zingerone inhibits the reaction [9,10-Dimethyl-1,2-benzanthracene results in decreased activity of CAT protein] (PMID 31476248)
- citronellol inhibits the reaction [9,10-Dimethyl-1,2-benzanthracene results in increased expression of CCL3 mRNA] (PMID 31926054)
- 1,2-Dihydroxybenzene-3,5-Disulfonic Acid Disodium Salt inhibits the reaction [9,10-Dimethyl-1,2-benzanthracene results in increased expression of CCND1 protein] (PMID 39214269)
- Doxorubicin inhibits the reaction [9,10-Dimethyl-1,2-benzanthracene results in increased expression of CCND1 protein] (PMID 39214269)
- Doxorubicin promotes the reaction [1,2-Dihydroxybenzene-3,5-Disulfonic Acid Disodium Salt inhibits the reaction [9,10-Dimethyl-1,2-benzanthracene results in increased expression of CCND1 protein]] (PMID 39214269)
- [9,10-Dimethyl-1,2-benzanthracene results in increased mutagenesis of and results in decreased activity of PIGA protein] which affects the localization of CD59 protein (PMID 19965957)
- [9,10-Dimethyl-1,2-benzanthracene results in increased mutagenesis of PIGA gene] which results in decreased expression of CD59 protein (PMID 20202993)
- alpha-naphthoflavone inhibits the reaction [9,10-Dimethyl-1,2-benzanthracene results in decreased expression of CDH13 mRNA] (PMID 12559965)
- zingerone inhibits the reaction [9,10-Dimethyl-1,2-benzanthracene results in increased expression of CEACAM5 protein] (PMID 31476248)
- [9,10-Dimethyl-1,2-benzanthracene results in increased methylation of CORO1A promoter] which results in decreased expression of CORO1A mRNA (PMID 21489049, 21489049)
- [9,10-Dimethyl-1,2-benzanthracene co-treated with Fluoxetine] affects the expression of CSF1R protein (PMID 31332895)
- [9,10-Dimethyl-1,2-benzanthracene co-treated with Raloxifene Hydrochloride] affects the expression of CSF1R protein (PMID 31332895)
- [9,10-Dimethyl-1,2-benzanthracene co-treated with Raloxifene Hydrochloride co-treated with Fluoxetine] affects the expression of CSF1R protein (PMID 31332895)
- Vitamin K inhibits the reaction [9,10-Dimethyl-1,2-benzanthracene results in increased expression of CSF2 mRNA] (PMID 33063951)
- tangeretin inhibits the reaction [9,10-Dimethyl-1,2-benzanthracene results in increased expression of CYB5A protein] (PMID 24995432)
- Taurine inhibits the reaction [9,10-Dimethyl-1,2-benzanthracene results in increased expression of CYB5A protein] (PMID 27091720)
- 7-ketocholesterol inhibits the reaction [[Benzo(a)pyrene co-treated with 9,10-Dimethyl-1,2-benzanthracene] results in increased expression of CYP1A1 mRNA] (PMID 11042205)
- 7-ketocholesterol inhibits the reaction [[Benzo(a)pyrene co-treated with 9,10-Dimethyl-1,2-benzanthracene] results in increased expression of CYP1A1 protein] (PMID 11042205)
- 9,10-Dimethyl-1,2-benzanthracene results in increased expression of and results in increased activity of CYP1A1 protein (PMID 18678235)
- [Benzo(a)pyrene co-treated with 9,10-Dimethyl-1,2-benzanthracene] results in increased expression of CYP1A1 mRNA (PMID 11042205)
- [Benzo(a)pyrene co-treated with 9,10-Dimethyl-1,2-benzanthracene] results in increased expression of CYP1A1 protein (PMID 10496962, 11042205)
- betulin inhibits the reaction [9,10-Dimethyl-1,2-benzanthracene results in increased expression of CYP1A1 protein] (PMID 33759307)
- CYP1A1 protein results in increased metabolism of 9,10-Dimethyl-1,2-benzanthracene (PMID 8674863)
- Estradiol inhibits the reaction [9,10-Dimethyl-1,2-benzanthracene results in increased expression of CYP1A1 mRNA] (PMID 26945725)
- Resveratrol inhibits the reaction [[Benzo(a)pyrene co-treated with 9,10-Dimethyl-1,2-benzanthracene] results in increased expression of CYP1A1 protein] (PMID 10496962)
- 9,10-Dimethyl-1,2-benzanthracene results in increased expression of and results in increased activity of CYP1A2 protein (PMID 18678235)
- CYP1B1 protein results in increased metabolism of 9,10-Dimethyl-1,2-benzanthracene (PMID 7588239, 8674863)
- Estradiol inhibits the reaction [9,10-Dimethyl-1,2-benzanthracene results in increased expression of CYP1B1 mRNA] (PMID 26945725)
- POMC protein promotes the reaction [CYP1B1 protein results in increased metabolism of 9,10-Dimethyl-1,2-benzanthracene] (PMID 7588239)
- beta-Naphthoflavone inhibits the reaction [9,10-Dimethyl-1,2-benzanthracene results in increased activity of CYP2B1 protein] (PMID 16054776)
- beta-Naphthoflavone inhibits the reaction [9,10-Dimethyl-1,2-benzanthracene results in increased activity of CYP2B2 protein] (PMID 16054776)
- [9,10-Dimethyl-1,2-benzanthracene co-treated with Isoflavones] results in increased expression of DCN protein (PMID 22248470)
- [9,10-Dimethyl-1,2-benzanthracene co-treated with Isoflavones] results in increased expression of DDX39B protein (PMID 22248470)
- [9,10-Dimethyl-1,2-benzanthracene co-treated with Isoflavones] results in increased expression of ENO1 protein (PMID 22248470)
- [9,10-Dimethyl-1,2-benzanthracene co-treated with Isoflavones] results in increased expression of ERP29 protein (PMID 22248470)
- [Estradiol co-treated with 9,10-Dimethyl-1,2-benzanthracene] results in decreased expression of ESR1 protein (PMID 16891317)
- [Methylnitrosourea co-treated with 9,10-Dimethyl-1,2-benzanthracene] results in decreased expression of ESR1 protein (PMID 16891317)
- [9,10-Dimethyl-1,2-benzanthracene co-treated with Isoflavones] results in increased expression of EZR protein (PMID 22248470)
- [9,10-Dimethyl-1,2-benzanthracene co-treated with Isoflavones] results in increased expression of FASN protein (PMID 22248470)
- [9,10-Dimethyl-1,2-benzanthracene co-treated with Isoflavones] results in increased expression of FN1 protein (PMID 22248470)
- [9,10-Dimethyl-1,2-benzanthracene co-treated with Isoflavones] results in increased expression of GAPDH protein (PMID 22248470)
- GH1 gene mutant form results in decreased susceptibility to 9,10-Dimethyl-1,2-benzanthracene (PMID 12082019)
- 9,10-Dimethyl-1,2-benzanthracene promotes the reaction [Cycloheximide results in decreased expression of GJA1 protein] (PMID 36863560)
- 9,10-Dimethyl-1,2-benzanthracene results in decreased expression of and results in decreased stability of GJA1 mRNA (PMID 36863560)
- Chir 99021 promotes the reaction [9,10-Dimethyl-1,2-benzanthracene results in decreased expression of GJA1 mRNA] (PMID 36863560)
- Chir 99021 promotes the reaction [9,10-Dimethyl-1,2-benzanthracene results in decreased expression of GJA1 protein] (PMID 36863560)
- Dactinomycin promotes the reaction [9,10-Dimethyl-1,2-benzanthracene results in decreased expression of GJA1 mRNA] (PMID 36863560)
- pyrazolanthrone inhibits the reaction [9,10-Dimethyl-1,2-benzanthracene results in decreased expression of GJA1 protein] (PMID 36863560)
- Vitamin K affects the reaction [9,10-Dimethyl-1,2-benzanthracene affects the activity of GPT protein] (PMID 33063951)
- brucine inhibits the reaction [9,10-Dimethyl-1,2-benzanthracene results in decreased activity of GPX1 protein] (PMID 30027798)
- allyl isothiocyanate inhibits the reaction [9,10-Dimethyl-1,2-benzanthracene results in decreased activity of GSR protein] (PMID 25744308)
- brucine inhibits the reaction [9,10-Dimethyl-1,2-benzanthracene results in decreased activity of GSR protein] (PMID 30027798)
- tangeretin inhibits the reaction [9,10-Dimethyl-1,2-benzanthracene results in decreased activity of GSR protein] (PMID 24995432)
- zingerone inhibits the reaction [9,10-Dimethyl-1,2-benzanthracene results in decreased activity of GSR protein] (PMID 31476248)
- brucine inhibits the reaction [9,10-Dimethyl-1,2-benzanthracene results in decreased activity of GSTA1 protein] (PMID 30027798)
- 9,10-Dimethyl-1,2-benzanthracene results in increased expression of and results in increased activity of GSTP1 protein (PMID 22406437)
- GSTP1 protein affects the susceptibility to 9,10-Dimethyl-1,2-benzanthracene (PMID 22406437)
- [9,10-Dimethyl-1,2-benzanthracene co-treated with Isoflavones] results in increased expression of H1F4 protein (PMID 22248470)
- [9,10-Dimethyl-1,2-benzanthracene co-treated with Isoflavones] results in increased expression of H2AC18 protein (PMID 22248470)
- [1,2-Dihydroxybenzene-3,5-Disulfonic Acid Disodium Salt co-treated with Doxorubicin] inhibits the reaction [9,10-Dimethyl-1,2-benzanthracene results in increased expression of HES1 protein] (PMID 39214269)
- 1,2-Dihydroxybenzene-3,5-Disulfonic Acid Disodium Salt inhibits the reaction [9,10-Dimethyl-1,2-benzanthracene results in increased expression of HES1 protein] (PMID 39214269)
- Doxorubicin inhibits the reaction [9,10-Dimethyl-1,2-benzanthracene results in increased expression of HES1 protein] (PMID 39214269)
- [9,10-Dimethyl-1,2-benzanthracene co-treated with Isoflavones] results in increased expression of HIST1H2BQ protein (PMID 22248470)
- betulin inhibits the reaction [9,10-Dimethyl-1,2-benzanthracene results in decreased expression of HMOX1 protein] (PMID 33759307)
- tangeretin inhibits the reaction [9,10-Dimethyl-1,2-benzanthracene results in decreased expression of HMOX1 mRNA] (PMID 24995432)
- tangeretin inhibits the reaction [9,10-Dimethyl-1,2-benzanthracene results in decreased expression of HMOX1 protein] (PMID 24995432)
- [9,10-Dimethyl-1,2-benzanthracene co-treated with Isoflavones] results in increased expression of HNRNPM protein (PMID 22248470)
- [9,10-Dimethyl-1,2-benzanthracene co-treated with Isoflavones] results in increased expression of HSP90AB1 protein (PMID 22248470)
- [9,10-Dimethyl-1,2-benzanthracene co-treated with Isoflavones] results in increased expression of HSPA5 protein (PMID 22248470)
- citronellol inhibits the reaction [9,10-Dimethyl-1,2-benzanthracene results in decreased expression of IL10 protein] (PMID 31926054)
- Vitamin K inhibits the reaction [9,10-Dimethyl-1,2-benzanthracene results in increased expression of IL17A mRNA] (PMID 33063951)
- tangeretin inhibits the reaction [9,10-Dimethyl-1,2-benzanthracene results in increased expression of IL1B protein] (PMID 24995432)
- citronellol inhibits the reaction [9,10-Dimethyl-1,2-benzanthracene results in increased expression of IL6 protein] (PMID 31926054)
- tangeretin inhibits the reaction [9,10-Dimethyl-1,2-benzanthracene results in increased expression of IL6 protein] (PMID 24995432)
- 1,2-Dihydroxybenzene-3,5-Disulfonic Acid Disodium Salt inhibits the reaction [9,10-Dimethyl-1,2-benzanthracene results in increased expression of JAG1 protein] (PMID 39214269)
- Doxorubicin inhibits the reaction [9,10-Dimethyl-1,2-benzanthracene results in increased expression of JAG1 protein] (PMID 39214269)
- Doxorubicin promotes the reaction [1,2-Dihydroxybenzene-3,5-Disulfonic Acid Disodium Salt inhibits the reaction [9,10-Dimethyl-1,2-benzanthracene results in increased expression of JAG1 protein]] (PMID 39214269)
- betulin inhibits the reaction [9,10-Dimethyl-1,2-benzanthracene results in increased expression of KEAP1 protein] (PMID 33759307)
- tangeretin inhibits the reaction [9,10-Dimethyl-1,2-benzanthracene results in increased expression of KEAP1 mRNA] (PMID 24995432)
- tangeretin inhibits the reaction [9,10-Dimethyl-1,2-benzanthracene results in increased expression of KEAP1 protein] (PMID 24995432)
- [9,10-Dimethyl-1,2-benzanthracene co-treated with Isoflavones] results in increased expression of KNG1 protein (PMID 22248470)
- [9,10-Dimethyl-1,2-benzanthracene co-treated with Isoflavones] results in increased expression of KRT19 protein (PMID 22248470)
- [9,10-Dimethyl-1,2-benzanthracene co-treated with Isoflavones] results in increased expression of KRT5 protein (PMID 22248470)
- [9,10-Dimethyl-1,2-benzanthracene co-treated with Isoflavones] results in increased expression of KRT8 protein (PMID 22248470)
- [9,10-Dimethyl-1,2-benzanthracene co-treated with Isoflavones] results in increased expression of LMNA protein (PMID 22248470)
- betulin inhibits the reaction [9,10-Dimethyl-1,2-benzanthracene results in increased expression of MAPK3 mRNA] (PMID 33759307)
- betulin inhibits the reaction [9,10-Dimethyl-1,2-benzanthracene results in increased expression of MAPK8 mRNA] (PMID 33759307)
- 1,2-Dihydroxybenzene-3,5-Disulfonic Acid Disodium Salt inhibits the reaction [9,10-Dimethyl-1,2-benzanthracene results in increased expression of MKI67 protein] (PMID 39214269)
- 9,10-Dimethyl-1,2-benzanthracene promotes the reaction [Estradiol results in increased expression of MKI67 mRNA] (PMID 26945725)
- Doxorubicin inhibits the reaction [9,10-Dimethyl-1,2-benzanthracene results in increased expression of MKI67 protein] (PMID 39214269)
- Doxorubicin promotes the reaction [1,2-Dihydroxybenzene-3,5-Disulfonic Acid Disodium Salt inhibits the reaction [9,10-Dimethyl-1,2-benzanthracene results in increased expression of MKI67 protein]] (PMID 39214269)
- [Estradiol co-treated with 9,10-Dimethyl-1,2-benzanthracene] results in increased expression of MKI67 protein (PMID 16891317)
- Plant Preparations inhibits the reaction [9,10-Dimethyl-1,2-benzanthracene promotes the reaction [Estradiol results in increased expression of MKI67 mRNA]] (PMID 26945725)
- [Ruthenium binds to Phloretin] inhibits the reaction [9,10-Dimethyl-1,2-benzanthracene results in increased expression of MKI67 protein] (PMID 34896434)
- [9,10-Dimethyl-1,2-benzanthracene co-treated with Raloxifene Hydrochloride] affects the expression of MMP9 protein (PMID 31332895)
- [9,10-Dimethyl-1,2-benzanthracene co-treated with Raloxifene Hydrochloride co-treated with Fluoxetine] affects the expression of MMP9 protein (PMID 31332895)
- Resveratrol inhibits the reaction [9,10-Dimethyl-1,2-benzanthracene results in increased expression of MMP9 protein] (PMID 12208745)
- [Ruthenium binds to Phloretin] inhibits the reaction [9,10-Dimethyl-1,2-benzanthracene results in increased expression of MMP9 protein] (PMID 34896434)
